Reaction: (9Z)-hexadecenoyl-CoA (MNXM1364251) [side 1] + H(+) (MNXM1) [side 1] + ADP (MNXM40333) [side 1] + phosphate (MNXM9) [side 1] = (9Z)-hexadecenoyl-CoA (MNXM1364251) [side 2] + ATP (MNXM3) [side 1] + H2O (WATER) [side 1]
Mass and charge balanced. Transport between compartments.
Compounds:
- (9Z)-hexadecenoyl-CoA (MNXM1364251; chebi:61540), C37H60N7O17P3S, charge -4, SMILES CCCCCC/C=C\CCCCCCCC(=O)SCCNC(=O)CCNC(=O)[C@H](O)C(C)(C)COP(=O)([O-])OP(=O)([O-])OC[C@H]1O[C@@H](N2C=NC3=C2N=CN=C3N)[C@H](O)[C@@H]1OP(=O)([O-])[O-]
- H(+) (MNXM1; mnx:PROTON), H, charge 1, SMILES [H+]
- ADP (MNXM40333; chebi:456216), C10H12N5O10P2, charge -3, SMILES NC1=NC=NC2=C1N=CN2[C@@H]1O[C@H](COP(=O)([O-])OP(=O)([O-])[O-])[C@@H](O)[C@H]1O
- phosphate (MNXM9; chebi:43474), HO4P, charge -2, SMILES [H]OP(=O)([O-])[O-]
- ATP (MNXM3; chebi:30616), C10H12N5O13P3, charge -4, SMILES NC1=NC=NC2=C1N=CN2[C@@H]1O[C@H](COP(=O)([O-])OP(=O)([O-])OP(=O)([O-])[O-])[C@@H](O)[C@H]1O
- H2O (WATER; mnx:WATER), H2O, charge 0, SMILES [H]O[H]

The same reaction in each source database:
- BiGG: ADP C10H12N5O10P2 [peroxisome] + H+ [peroxisome] + Hexadecenoyl-CoA (n-C16:1CoA) [peroxisome] + Phosphate [peroxisome] = Hexadecenoyl-CoA (n-C16:1CoA) [cytosol] + ATP C10H12N5O13P3 [peroxisome] + H2O H2O [peroxisome]

Names: Fatty acyl CoA peroxisomal transport via ABC system

Source identifiers: BiGG FA161COAabcp
MetaNetX MNXR99105
